A KEGG ortholog group

Functional classification
* KEGG Orthology (KO) > Brite Hierarchies > Protein families: genetic information processing > Transcription factors
* Transcription factors > Eukaryotic type > Helix-turn-helix > Homeo domain TALE

Name of this ortholog: pre-B-cell leukemia transcription factor 2
KEGG ortholog K15609
Symbol: PBX2

Genes in model organisms
* Homo sapiens (human): PBX2
* Mus musculus (house mouse): Pbx2
* Rattus norvegicus (rat): Pbx2
* Danio rerio (zebrafish): pbx2

References
* Monica K et al. PBX2 and PBX3, new homeobox genes with extensive homology to the human proto-oncogene PBX1. Mol Cell Biol 11:6149-57 (1991) PMID:1682799
* Laurent A et al. PBX proteins: much more than Hox cofactors. Int J Dev Biol 52:9-20 (2008) doi:10.1387/ijdb.072304al
